MNXR178609: RXNQT-4241.c

Reaction: H(+) (MNXM1) + triacontanal (MNXM87693) = nonacosane (MNXM725070) + carbon monoxide(1+) (MNXM726638)
Mass and charge balanced.
Compounds:
- H(+) (MNXM1; mnx:PROTON), H, charge 1, SMILES [H+]
- triacontanal (MNXM87693; chebi:84946), C30H60O, charge 0, SMILES CCCCCCCCCCCCCCCCCCCCCCCCCCCCCC=O
- nonacosane (MNXM725070; chebi:7613), C29H60, charge 0, SMILES CCCCCCCCCCCCCCCCCCCCCCCCCCCCC
- carbon monoxide(1+) (MNXM726638; chebi:58072), CHO, charge 1, SMILES [H]C#[O+]

The same reaction in each source database:
- ModelSEED rxn28936 (RXNQT-4241.c): H+ + triacontanal = CO + Nonacosane
